Reaction: H2O + 2-Hydroxy-5-methyl-cis,cis-muconic semialdehyde <-> Formate + 2-Hydroxy-cis-hex-2,4-dienoate (SABIO-RK)